Pathway figure: MTORC1 and MEK-ERK signaling pathways regulate eIF4F activity and assembly
Paper: Translating from cancer to the brain: regulation of protein synthesis by eIF4F. Ilona R. Kats, et al. Learn Mem. 2019 Sep;26(9):332-342. PMC6699409, Figure 2
Text mining of the figure suggests these Homo sapiens genes: PDCD4, EIF4B, CYFIP1, EIF4E

Caption: The mTORC1 and MEK-ERK signaling pathways regulate eIF4F activity and assembly. 4E-BP is phosphorylated and inactivated by mTORC1, which frees eIF4E and allows it to bind to eIF4G and incorporate into the complex. eIF4E also is phosphorylated by Mnk1, which activates it, and is bound by CYFIP1, which sequesters it from the eIF4F complex. PDCD4 and eIF4B are both phosphorylated by S6K1 and RSK, which are downstream from mTORC1 and MEK-ERK, respectively. The phosphorylation of eIF4B results in its activation and the phosphorylation of PDCD4 results in its inactivation via ubiquitination and degradation by the proteasome pathway, resulting in decreased repression of eIF4A.
